Pathway figure: SHH in Patterning Human Pluripotent Cells towards Ventral Forebrain Fates
Paper: Role of SHH in Patterning Human Pluripotent Cells towards Ventral Forebrain Fates. Melanie V. Brady, et al. Cells. 2021 Apr;10(4):914. PMC8073580, F2

Caption: SHH signaling pathway. (A) SHH pathway in the absence of SHH ligand. PTC inhibits SMO activity, thereby inhibiting its ability to positively influence transcription (dashed lines). Nuclear transcription of downstream SHH targets is stopped. (B) SHH pathway in the presence of SHH ligand. SHH binds PTC, lifting its inhibition on SMO (dashed lines), thereby allowing SMO to positively influence transcription. Nuclear transcription of downstream targets is activated.
